Causal activity model. Organism: Mus musculus.

1. UDP-glucose 6-dehydrogenase activity, enabled by Ugdh [mutant phenotype: PMID 32768525]
   UDP-alpha-D-glucose(2-) => UDP-alpha-D-glucuronate(3-)
   occurs in: cytosol [PMID 36107941]
   part of: biosynthetic process (primary output UDP-alpha-D-glucuronate(3-)) [PMID 32768525]
2. UTP:glucose-1-phosphate uridylyltransferase activity, enabled by Ugp2 [mutant phenotype, sequence orthology: PMID 31820119, PMID 32286295]
   occurs in: cytosol [PMID 31820119]
   output: UDP-alpha-D-glucose(2-)
   part of: biosynthetic process (primary output UDP-alpha-D-glucuronate(3-)) [PMID 32286295]
3. UDP-glucuronate transmembrane transporter activity, enabled by Slc35d1 [sequence orthology: PMID 11322953]
   ends in: endoplasmic reticulum lumen [PMID 11322953]
   input: UDP-alpha-D-glucuronate(3-) [PMID 11322953]
   starts from: cytosol [PMID 11322953]

Gene products: Slc35d1, Ugdh, Ugp2

Model: UDP-glucuronate biosynthetic process (Mouse)